One subsystem of OptFlux repository model iOG654, a genome-scale metabolic model of Natronomonas pharaonis: 2 reactions.
The model file names no subsystems; reactions are grouped by the subsystem or pathway that their identifiers have in BiGG, VMH, KEGG or MetaCyc, so a group may be only a fragment of its pathway.

1. Farnesyl-diphosphate:farnesyl-diphosphate farnesyltransferase
   2 trans,trans-Farnesyl diphosphate -> Pyrophosphate + Presqualene diphosphate + H+  (intracellular)

2. Presqualene diphosphate:farnesyl-diphosphate farnesyltransferase
   Presqualene diphosphate + NADPH + H+ -> Pyrophosphate + Squalene + NADP+ + H+  (intracellular)

Subsystem: Steroid biosynthesis